A drug

Properties:
* Formula: C9H13NO2
* Exact mass: 167.0946
* Mol weight: 167.20

Efficacy:
* Sedative-hypnotic

The drug described above: Ethinamate (JAN/INN)
KEGG drug D00703
Also called: Valmid (TN)

Classification:
* Narcotics and psychotropics in Japan [br08308.html] > Psychotropics by Cabinet order Article 3 (78 substances)

Comment:
* Same as: C07832

Cross-references:
* CAS: 126-52-3
* PubChem: 7847768
* LigandBox: D00703
* NIKKAJI: J2.513E
